MNXR94892: Transport of (R)-3-hydroxybutanoyl-CoA into cytosol

Reaction: (3R)-3-hydroxybutanoyl-CoA [side 1] = (3R)-3-hydroxybutanoyl-CoA [side 2]
Mass and charge balanced. Transport between compartments.
Compounds:
- (3R)-3-hydroxybutanoyl-CoA (MNXM1364140; chebi:57315), C25H38N7O18P3S, charge -4, SMILES C[C@@H](O)CC(=O)SCCNC(=O)CCNC(=O)[C@H](O)C(C)(C)COP(=O)([O-])OP(=O)([O-])OC[C@H]1O[C@@H](N2C=NC3=C2N=CN=C3N)[C@H](O)[C@@H]1OP(=O)([O-])[O-]

The same reaction in each source database:
- BiGG 3HBCOARc (Transport of (R)-3-hydroxybutanoyl-CoA into cytosol): (R)-3-Hydroxybutyryl-CoA [cytosol] = (R)-3-Hydroxybutyryl-CoA [mitochondrion]
- VMH 3HBCOARc: (R)-3-hydroxybutanoyl-CoA(4-) [mitochondrion] => (R)-3-hydroxybutanoyl-CoA(4-) [cytosol]
